Precorrin 3A (cpd03420) in ModelSEED biochemistry

formula C43H43N4O16, charge -7, mass 872.0; SMILES C/C1=C2/N/C(=C\C3=[NH+]/C(=C\c4[nH]c(c(CCC(=O)[O-])c4CC(=O)[O-])Cc4[nH]c1c(CC(=O)[O-])c4CCC(=O)[O-])[C@@H](CCC(=O)[O-])[C@]3(C)CC(=O)[O-])[C@@H](CCC(=O)[O-])[C@]2(C)CC(=O)[O-]; InChIKey AILJETHLKULYHE-IHDLTXBCSA-G

Synonyms: Precorrin 3 A; precorrin-3A

KEGG C05772; MetaCyc CPD-642; ChEBI 58561; BiGG pre3a

Formed in:
- S-Adenosyl-L-methionine + Precorrin 2 <=> S-Adenosyl-homocysteine + H+ + Precorrin 3A (rxn02775, EC 2.1.1.130)
Consumed in:
- NADH + O2 + 2 H+ + Precorrin 3A <=> H2O + NAD + Precorrin 3B (rxn03532, EC 1.14.13.83)
- 0.5 O2 + H+ + Precorrin 3A <=> Precorrin 3B (rxn11545)